L-Rhamnulose (cpd00642) in ModelSEED biochemistry

formula C6H12O5, charge 0, mass 164.0; SMILES C[C@H](O)[C@H](O)[C@@H](O)C(=O)CO; InChIKey QZNPNKJXABGCRC-FUTKDDECSA-N

Synonyms: 6-Deoxy-L-fructose; 6-deoxy-L-arabino-hex-2-ulose; 6-deoxy-L-fructose; 6-deoxy-L-sorbose; keto-L-rhamnulose; rhamnulose

KEGG C00861; MetaCyc CPD-16566, RHAMNULOSE; ChEBI 17897; BiGG rml

Formed in:
- L-Rhamnose <=> L-Rhamnulose (rxn01761, EC 5.3.1.14)
- beta-L-Rhamnose <=> L-Rhamnulose (rxn15337, EC 5.3.1.14)
- alpha-L-Rhamnose <=> L-Rhamnulose (rxn15338, EC 5.3.1.14)
- H2O [inside] + ATP [inside] + L-Rhamnulose [outside] => ADP [inside] + Phosphate [inside] + H+ [inside] + L-Rhamnulose [inside] (rxn18475, EC 3.6.3.17)
- L-Rhamnulose [outside] <=> L-Rhamnulose [inside] (rxn29486)
- H+ [outside] + L-Rhamnulose [outside] <=> H+ [inside] + L-Rhamnulose [inside] (rxn29663)
Consumed in:
- ATP + L-Rhamnulose <=> ADP + H+ + L-Rhamnulose 1-phosphate (rxn02161, EC 2.7.1.5)
- L-Rhamnulose <=> CPD-16567 (rxn41328)